Fur regulon
Idiomarina loihiensis L2TR, RegPrecise 3

Biological process: Iron homeostasis
Effector: Iron ion, (Fe2+)
Regulator family: FUR
Regulator locus tag: IL1476
Regulog: Fur - Alteromonadales
Regulator type: Transcription factor
Regulation mode: repressor (activator)
Size: 29 genes in 18 operons
Method: comparative genomics reconstruction; positions are relative to the first gene's start codon

Regulated operons:
Operon sodA-IL0799
  Sites: AAATGCAAATGATAATGATTA at -52 (score 4.8); AAATGATAATGATTACCGTTA at -46 (score 5.4)
  sodA (IL0798): Manganese superoxide dismutase (EC 1.15.1.1)
  IL0799: Metal transporter, ZIP family
Operon fbpA-fbpB-fbpC
  Site: AAATGAGAATGGCTATCATTA at -84 (score 5.5)
  fbpA (IL1059): Ferric iron ABC transporter, iron-binding protein
  fbpB (IL1060): Ferric iron ABC transporter, permease protein
  fbpC (IL1061): Ferric iron ABC transporter, ATP-binding protein
Operon fecA
  Site: TATTGCGAATCATTCTTATTT at -88 (score 5.5)
  fecA (IL2393): TonB-dependent receptor; Outer membrane receptor for ferrienterochelin and colicins
Operon hmuT-hmuU-hmuV-COG0748
  Site: AAACGAAAATGATTTGCATTT at -87 (score 5.5)
  hmuT (IL0113): Hemin ABC transporter, periplasmic component
  hmuU (IL0114): Hemin ABC transporter, permease protein
  hmuV (IL0115): Hemin ABC transporter, ATP-binding protein
  COG0748 (IL0116): Putative heme iron utilization protein
Operon fhuE_1
  Site: AAATGATAACGATTCGTAGTT at -66 (score 5.2)
  fhuE_1 (IL1581): Putative OMR family iron-siderophore receptor precursor
Operon bfd-bfr2-bfr1
  Site: TATTGCAAATCGTTCGCATTT at -57 (score 5.2)
  bfd (IL1065): Bacterioferritin-associated ferredoxin
  bfr2 (IL1066): Bacterioferritin, subunit 2
  bfr1 (IL1067): Bacterioferritin subunit 1
Operon piuC
  Site: AAATGATAACTATTCGCAAGT at -36 (score 5.2)
  piuC (IL0759): Iron-uptake factor PiuC
Operon ftr1
  Site: AAACAACAATAGTTATCATTT at -85 (score 5.2)
  ftr1 (IL0111): High-affinity Fe2+/Pb2+ permease
Operon IL2512-IL2513
  Sites: AAATGAGAATTGTTCGCAACA at -85 (score 5.4); ATTTGATAATTGTTCGTATTT at -58 (score 5.1)
  IL2512: putative iron-regulated membrane protein
  IL2513: hypothetical protein
Operon IL0109
  Site: TATTGATACTGATTCTCATTT at -177 (score 5.5)
  IL0109: Probable TonB-dependent receptor
Operon IL0795
  Site: AATTGATAATAGTTATCATTA at -67 (score 6)
  IL0795: Outer membrane receptor for ferric coprogen and ferric-rhodotorulic acid
Operon piu
  Site: ACAATATAATCATTCTCATTT at -52 (score 4.7)
  piu (IL0069): Putaive Fe-regulated protein B
Operon fhuA
  Site: AAACGCGAATCGTTTTCATTT at -66 (score 5.4)
  fhuA (IL2514): Ferrichrome-iron receptor
Operon irgA
  Site: TAATGAAAATAATTCGCATTT at -42 (score 6)
  irgA (IL2490): TonB-dependent receptor; Outer membrane receptor for ferrienterochelin and colicins
Operon CPS_1855-ATW7_15889
  Sites: AAATGAGAATTTTTATCATTA at -89 (score 5.9); AAATGAGAACGGTTTTTATAT at -60 (score 5.5)
  CPS_1855 (IL2502): conserved protein of unknown function; putative membrane-associated protein
  ATW7_15889 (IL2503): Uncharacterized metal-binding protein
Operon IL1578
  Site: AAATGATAATGGTTTTCATTA at -105 (score 6.2)
  IL1578: putative iron-regulated membrane protein
Operon fpr
  Sites: ATATAAAAACCGTTCTCATTT at -104 (score 5.5); TAATGATAAAAATTCTCATTT at -75 (score 5.9)
  fpr (IL2501): Ferredoxin--NADP(+) reductase (EC 1.18.1.2)
Operon Patl_1817-MADE_01572
  Site: TAATGAAAACCATTATCATTT at -59 (score 6.2)
  Patl_1817 (IL1577): Uncharacterized protein conserved in bacteria
  MADE_01572 (IL1576): TonB-dependent receptor, putative
